Candidate Homo sapiens genes, from OCR of the figure and alias matching: GLYAT, MET, ALDOA, ALDOB, ALDOC, BAAT

Caption: Network visualization of protein and gene expression ratios in metabolic hubs linked to amino acid metabolism. The pathway networks for BM45 versus VIN13 at days 2 (A), 5 (B), and 14 (C) are presented. (D) Changes in gene and protein levels for day 5 versus day 2 in VIN13. Visual mapping was used to represent the ratios of RNA and proteins as follows. RNA ratios are represented by a linear color scale assigned to the interior of each node, and protein ratios are represented by a linear color scale assigned to the border of each node. Both of the linear color scales are constructed such that the maximum intensity is set to correspond to ratios equal to or above a positive or negative 2-fold difference between strains or between time points within each strain. The blue scale represents negative ratios, while the red scale represents positive ratios. White indicates a ratio of 1, i.e., no difference for that molecule.
Paper: Comparative Transcriptomic and Proteomic Profiling of Industrial Wine Yeast Strains  . Debra Rossouw, et al. Appl Environ Microbiol. 2010 Jun;76(12):3911-3923. PMC2893464, FIG. 2
Pathway figure: Network visualization of protein and gene expression ratios in metabolic hubs linked to amino acid metabolism
